influence of ras and rho proteins on g1 to s transition
Signed pathway graph from BioCarta. Organism: Homo sapiens.
Genes (22): AKT1, CCND1, CCNE1, CDK2, CDK4, CDK6, CDKN1A, CDKN1B, E2F1, HRAS, MAP2K1, MAP2K2, MAPK1, MAPK3, PAK1, PDPK1, RAC1, RAF1, RB1, RELA, RHOA, TFDP1

RHOA activates or gives rise to (+) CDKN1B; CDKN1A; Cyclin E/CDK2
CDKN1A represses transcription of (-) CCND1
CDKN1B represses transcription of (-) CCND1
I-kappa-B-alpha/RELA/p50/ubiquitin promotes (+) protein ubiquitination (process); degradation (process)
PI3K activates or gives rise to (+) PIP3; RAC1
RAC1 activates or gives rise to (+) PAK1
RB1 is released or formed from RB/E2F-1
RELA/p50 activates or gives rise to (+) RELA/p50
RELA/p50 activates transcription of (+) CCND1
RELA/p50 promotes (+) degradation (process)
CYCLIN D1/CDK4/CDK6 is a complex of CDK6, CDK4, CCND1
HRAS activates or gives rise to (+) RAF1
PIP2 activates or gives rise to (+) PIP3
PIP3 activates or gives rise to (+) PDPK1
PDPK1 activates or gives rise to (+) AKT1
AKT1 activates or gives rise to (+) IKKs; PAK1
PAK1 activates or gives rise to (+) RAF1
RAF1 activates or gives rise to (+) MAP2K1
IKKs promotes (+) protein ubiquitination (process)
p50/RELA/I-kappa-B-alpha promotes (+) protein ubiquitination (process)
Cyclin E/CDK2 is a complex of CDK2, CCNE1
Cyclin E/CDK2 promotes (+) G1/S transition of mitotic cell cycle (process)
E2F1 is released or formed from Cyclin E/CDK2, CYCLIN D1/CDK4/CDK6, RB/E2F-1
E2F-1/DP-1 is a complex of TFDP1, E2F1
E2F-1/DP-1 activates transcription of (+) CCNE1
MAP2K1 activates or gives rise to (+) MAPK3; MAP2K2
MAP2K2 activates or gives rise to (+) MAPK3; MAP2K2; MAP2K1
MAPK1 activates or gives rise to (+) MAPK1; MAPK3
MAPK3 activates or gives rise to (+) MAPK1; MAPK3